A biochemical reaction

Equation:
ATP + Anthranilate <=> Diphosphate + N-Adenylylanthranilate

This reaction is ATP:anthranilate N-adenylyltransferase.
KEGG reaction R00979
